A microbial biodegradation pathway
Anthracene Pathway Map (fungal)
This pathway was started by Brandon Goblirsch, University of Minnesota BioC/MicE 5309, and completed by Michael Turnbull, University of Minnesota, and John A. Bumpus, University of Northern Iowa.
Anthracene is a common polycyclic aromatic hydrocarbon (PAH). Although anthracene itself is not carcinogenic, its biodegradation and metabolism are of interest because the same type of fused ring structures are found in higher molecular weight PAHs such as benz[a]anthracene and benzo[a]pyrene, which are carcinogenic. Anthracene and other PAHs are found in crude oil, coal tar and creosote. They are also formed via pyrosynthesis during incomplete combustion. Following fractional distillation of coal tar, the fraction boiling above 270° C is known as "anthracene oil." In addition to anthracene, anthracene oil also contains phenanthrene, fluorene, fluoranthene, pyrene and carbazole. Bacteria can degrade anthracene, as shown elsewhere. Fungi also can degrade anthracene.
White rot fungi often prepare aromatic compounds for ring cleavage by first converting them to quinones. The initial oxidation of anthracene (to 9,10-anthraquinone), benzo[a]pyrene (Haemmerli, et al., 1986) and several other PAHs is catalyzed by lignin peroxidases from Phanerochaete chrysporium, Bjerkandera sp. strain BOS55 (Field, J.A. et al., Enzyme and Micro. Tech. 18:300-308, 1996) and other white rot fungi. Manganese peroxidases, another family of lignin degrading peroxidases produced by white rot fungi, can also oxidize anthracene (Eibes et al., 1986). Laccases, copper-containing enzymes that are also involved in lignin degradation by Trametes versicolor, have also been shown to oxidize anthracene (Collins et al., 1986). Not all white rot fungi produce laccases. P. chrysosporium can completely mineralize anthracene. It cleaves 9,10-anthraquinone to phthalate and, here proposed, catechol, though o-benzoquinone or aliphatic compounds are also possible (Hammel et al., 1991).
Not all fungi that metabolize anthracene completely mineralize it. Others detoxify anthracene by conjugation followed by secretion. Cunninghamella elegans oxidizes anthracene to anthracene-1,2-oxide using a cytochrome P450 monooxygenase (Cerniglia, 1997). This can be further oxidized to anthracene-trans-1,2-dihydrodiol (Cerniglia and Yang, 1983), or oxidized to 1-anthrol non-enzymatically. 1-Anthrol can form conjugates with xylose, glucuronate and sulfate (Sutherland et al., Myco. Res., 96: 509-517, 1992).
Organisms known to start this pathway: Bjerkandera sp. BOS55; Phanerochaete chrysosporium; Pleurotus ostreatus; Trametes versicolor.

Reactions in order from the starting compound:
1. lignin peroxidase (EC 1.11.1.14): Anthracene (c1ccc2cc3ccccc3cc2c1) + 2H2O2 => 9,10-Anthraquinone (O=C1c2ccccc2C(=O)c2ccccc12) + H2O; rule bt0419: Anthracene to 9,10-Anthroquinone; reference: Hammel KE, Green B, Gai WZ. Proc Natl Acad Sci U S A (1991) 88(23): 10605-8.
2. laccase (EC 1.10.3.2): Anthracene (c1ccc2cc3ccccc3cc2c1) + O2 => 9,10-Anthraquinone (O=C1c2ccccc2C(=O)c2ccccc12); rule bt0419: Anthracene to 9,10-Anthroquinone; reference: Collins PJ, Kotterman M, Field JA, Dobson A. Appl Environ Microbiol (1996) 62(12): 4563-7.
3. manganese peroxidase (EC 1.11.1.13): Anthracene (c1ccc2cc3ccccc3cc2c1) + 2H2O2+ 2Mn2+ + 2H+ => 9,10-Anthraquinone (O=C1c2ccccc2C(=O)c2ccccc12) + 2H2O + 2Mn3+; rule bt0419: Anthracene to 9,10-Anthroquinone; reference: Eibes G, Cajthaml T, Moreira MT, Feijoo G, Lema JM. Chemosphere (2006) 64(3): 408-14.
4. no enzyme named: 9,10-Anthraquinone (O=C1c2ccccc2C(=O)c2ccccc12) => Phthalate ([O-]C(=O)c1ccccc1C([O-])=O) + Catechol (Oc1ccccc1O); reference: Hammel KE, Green B, Gai WZ. Proc Natl Acad Sci U S A (1991) 88(23): 10605-8.

Text map:
         Anthracene                    Anthracene                    Anthracene
 Phanerochaete chrysosporium      Bjerkandera sp. BOS55          Trametes versicolor
    Bjerkandera sp. BOS55                   |                             |
     Pleurotus ostreatus                    |                             |
              |                             |                             |
              | lignin peroxidase           | manganese peroxidase        | laccase
              |                             |                             |
              |                             |                             |
              |                             |                             |
              |                             v                             |
              +------------------> 9,10-Anthraquinone <-------------------+
                                        ^   |
                       from the         |   |
                      Anthracene -------+   v A
                       Pathway              |
                                            |
                                            v
                             Phthalate      +      [Catechol]
                                 |                     |
                                 |                     |
                                 |                     |
                                 v                     v
                               to the                to the
                          Phthlate Family         Nitrobenzene
                              Pathway               Pathway

Pathway: Anthracene (fungal) (EAWAG-BBD).